# INS
Organism: Homo sapiens
Identifier: P01308
Protein name: Insulin

Regulation collected from pathway and interaction resources:
1. INSR (Insulin receptor) acts on INS [CellCall, DIP, HINT, HPRD, IntAct, PhosphoPoint, SPIKE, Wang; PMID 11278498, 23302862, 25092300, 29512653, 30356040, 31436533, 31727777, 32483339, 35074483, 35177603, 35289328, 36171189, 36181268, 36310231, 2550426]
2. IDE (Insulin-degrading enzyme) inhibits INS [DIP, HINT, HPRD, IntAct, SIGNOR; PMID 17051221, 19321446, 29273204, 29596046, 11145591]
3. CPE (Carboxypeptidase E) acts on INS [HPRD, HPRD-phos; PMID 10966857, 7477119]
4. IGF1R (Insulin-like growth factor 1 receptor) acts on INS [CellCall, HINT, HPRD, PhosphoPoint; PMID 32275863, 1851182]
5. CTSD (Cathepsin D) acts on INS [HPRD, HPRD-phos; PMID 11779865]
6. IGFBP7 (Insulin-like growth factor-binding protein 7) inhibits INS [HPRD, Wang; PMID 9388210]
7. INSM1 (Insulinoma-associated protein 1) inhibits INS [SPIKE; PMID 18417529]
8. RAPGEF4 (Rap guanine nucleotide exchange factor 4) activates INS [SIGNOR; PMID 24843404]
9. Signalling regulators without a cited paper, each inhibits INS: AKT1, GAL, MAPK8, PTPN2 [Wang]
10. Signalling regulators without a cited paper, each activates INS: ATF2, FOXA1, GCG, GH1, MAFA, NKX2-2, PCSK1, PDX1, PTPN1, PTPRA, RPS6KB1, SEC11A, SEC11C, SLC30A7, SPCS1, SPCS2, SPCS3, SRPRA, SRPRB, VAMP2, VSNL1 [Wang]; GPC4 [CellChatDB-cofactors]; SNCA [SPIKE]
11. PDX1 (Pancreas/duodenum homeobox protein 1) induces transcription of INS [DoRothEA-A, ExTRI, KEGG, NTNU.Curated, Pavlidis2021, SIGNOR, TFactS, TRRUST, DoRothEA confidence A; PMID 10331405, 10385428, 10393088, 10426567, 10440129, 10485916, 10545530, 10545531, 10567373, 10585868, 10629047, 10636926, 10672004, 10720084, 10748090, 10868963, 10905482, 10924326, 11003654, 11181516, 11309388, 11316746, 11423476, 11428722, 11457885, 11477691, 11549279, 11834725, 12099699, 12130581, 12150938, 12193567, 12426319, 12475772, 12606496, 12665509, 12684063, 12783165, 14550306, 15001545, 15166251, 15180990, 15496408, 15664997, 15664999, 15743769, 15790780, 15862113, 15885879, 15944145, 15993959, 16055439, 16141209, 16148004, 16280646, 16461554, 16543365, 16675598, 16887799, 16901969, 17150967, 17259388, 17299038, 17299998, 17312465, 17449132, 17512083, 17569705, 17627512, 17706592, 17785922, 17927952, 17991720, 17991758, 18252719, 18274620, 18360684, 18772243, 18951876, 19264802, 19275670, 1944296, 19689288, 20007976, 20339896, 20531294, 20811152, 20886630, 20943817, 21063109, 21076579, 21278380, 21335550, 21393239, 21540283, 22028710, 22150363, 22167125, 22172402, 22253604, 22570331, 22968147, 22974359, 23153982, 23382704, 23434589, 23703573, 23737644, 23796517, 23853095, 23927931, 24472553, 7491105, 7568086, 7575438, 7708065, 7901001, 7937976, 8483904, 8697303, 8799146, 8922372, 8954967, 8986763, 8988180, 9199333, 9230347, 9252422, 9453241, 9604866, 9637677, 9649577, 9873045]
12. MAFA (Transcription factor MafA) induces transcription of INS [ExTRI, KEGG, NTNU.Curated, Pavlidis2021, TRRUST, DoRothEA confidence A; PMID 12368292, 12917329, 14680841, 14765989, 14973194, 15650027, 15664997, 15664999, 15665000, 15862113, 15923615, 15944145, 15993959, 16461554, 16505238, 16780794, 17149590, 17259388, 17300753, 17360442, 17449132, 17569705, 17583797, 17785922, 17927952, 18506085, 18515495, 19029092, 19264802, 19502415, 19576197, 19689288, 19785038, 21063109, 21278380, 21565207, 21830322, 22172402, 22466807, 22968147, 22974359, 23382704, 23737644, 23775071, 23927931, 24258027, 24472553, 8289826, 8584024, 9414097, 9604866]
13. NEUROD1 (Neurogenic differentiation factor 1) induces transcription of INS [ExTRI, HOCOMOCO, KEGG, NTNU.Curated, Pavlidis2021, TRRUST, DoRothEA confidence A; PMID 10545951, 10636926, 11549279, 11756538, 11799123, 12426319, 12665509, 12684063, 15650322, 15664997, 15797719, 15862113, 15906379, 15944145, 15993959, 16055439, 16186386, 16461554, 16825292, 17259388, 17299998, 17300753, 17449132, 17569705, 17785922, 17927952, 18035054, 18252719, 19264802, 19619559, 19689288, 20616010, 20943817, 21084850, 22172402, 22974359, 23927931, 24732800, 8552091, 9230347, 9685329]
14. TCF3 (Transcription factor E2-alpha) induces transcription of INS [ExTRI, NTNU.Curated, TRRUST, DoRothEA confidence D; PMID 10567574, 10636926, 11756538, 15862113, 15885879, 16055439, 16099819, 16825292, 7708065, 8552091, 8754784, 9328343, 9353292, 9665477, 9685329]
15. PAX6 (Paired box protein Pax-6) represses transcription of INS [ExTRI, GEREDB, KEGG, NTNU.Curated, Pavlidis2021; PMID 10891400, 11845228, 12426319, 15047618, 15180990, 18199433, 20943817, 21983268, 22403172, 22426149, 22764048, 22974359, 9224716, 9230347]
16. HNF1A (Hepatocyte nuclear factor 1-alpha) induces transcription of INS [DoRothEA-A, ExTRI, NTNU.Curated, ORegAnno, TFactS, DoRothEA confidence A; PMID 10331424, 10491332, 1142872, 11428722, 11994285, 12712243, 1380153, 14521933, 15933209, 17116178, 17210751, 18949455, 9822613]
17. NEUROG3 (Neurogenin-3) induces transcription of INS [ExTRI, GEREDB, NTNU.Curated; PMID 15047618, 16809427, 16896938, 17299998, 17706592, 18506085, 21983268, 23153982, 23976832, 24472553]
18. NKX6-1 (Homeobox protein Nkx-6.1) induces transcription of INS [ExTRI, GEREDB, NTNU.Curated; PMID 10567713, 10799563, 11309388, 16101311, 18506085, 19264802, 21983268, 22968147, 23382448, 9230347]
19. KLF11 (Krueppel-like factor 11) induces transcription of INS [DoRothEA-A, ExTRI, HTRI, HTRIdb, TRRUST, DoRothEA confidence A; PMID 15774581, 17479246, 18199129, 18593768, 19122346, 20060466, 21592955, 22801105]
20. ISL1 (Insulin gene enhancer protein ISL-1) induces transcription of INS [ExTRI, NTNU.Curated; PMID 12716747, 14664703, 19502415, 19619559, 23129807, 7759514, 8833653]
21. PAX4 (Paired box protein Pax-4) represses transcription of INS [ExTRI, GEREDB, NTNU.Curated, RegNetwork, TRED, TRRUST, DoRothEA confidence A; PMID 10567552, 10601637, 10891400, 11263967, 17299998, 17426099, 21263211]
22. ESR1 (Estrogen receptor) induces transcription of INS [ExTRI, GEREDB, NTNU.Curated; PMID 16950141, 19433249, 20068169, 20616010, 21029304]
23. GLIS3 (Zinc finger protein GLIS3) induces transcription of INS [ExTRI, GEREDB, NTNU.Curated, TRRUST, DoRothEA confidence D; PMID 19264802, 19805515, 21543335, 23856252, 23927931]
24. MAF (Transcription factor Maf) induces transcription of INS [ExTRI, GEREDB, Pavlidis2021; PMID 14765989, 15899886, 16780794, 17569705]
25. ATF2 (Cyclic AMP-dependent transcription factor ATF-2) induces transcription of INS [ExTRI, KEGG, RegNetwork, TRED, TRRUST, DoRothEA confidence A; PMID 10909971, 17337306, 21278380]
26. CDX2 (Homeobox protein CDX-2) induces transcription of INS [ExTRI, NTNU.Curated, SIGNOR; PMID 12783165, 16002547, 7698771]
27. INSM1 (Insulinoma-associated protein 1) induces transcription of INS [ExTRI, JASPAR, TFe, DoRothEA confidence A; PMID 18417529, 20215568, 24407176]
28. NKX2-2 (Homeobox protein Nkx-2.2) induces transcription of INS [GEREDB, KEGG, Pavlidis2021; PMID 12426319, 15028719, 16461554]
29. ALX3 (Homeobox protein aristaless-like 3) induces transcription of INS [ExTRI, NTNU.Curated; PMID 16825292, 21104068]
30. CREB1 (Cyclic AMP-responsive element-binding protein 1) induces transcription of INS [ExTRI, KEGG, NTNU.Curated, RegNetwork, TRED, DoRothEA confidence A; PMID 10909971, 22554507]
31. FOXO1 (Forkhead box protein O1) represses transcription of INS [ExTRI, NTNU.Curated; PMID 21335550, 22968147]
32. NR1H4 (Bile acid receptor) induces transcription of INS [ExTRI, TRRUST, DoRothEA confidence D; PMID 16670091, 20060466]
33. SMAD3 (SMAD family member 3) induces transcription of INS [ExTRI, GEREDB, NTNU.Curated; PMID 18951876, 19265200]
34. NR3C1 (Glucocorticoid receptor) represses transcription of INS [ExTRI, NTNU.Curated; PMID 17150186]
35. PPARG (Peroxisome proliferator-activated receptor gamma) represses transcription of INS [ExTRI, GEREDB, NTNU.Curated; PMID 19338578]
36. SMAD2 (SMAD family member 2) induces transcription of INS [GEREDB, NTNU.Curated; PMID 18951876]
37. SOX6 (Transcription factor SOX-6) represses transcription of INS [ExTRI, NTNU.Curated; PMID 16148004]
38. SOX9 (Transcription factor SOX-9) induces transcription of INS [ExTRI, NTNU.Curated; PMID 21983268]
39. SREBF1 (Sterol regulatory element-binding protein 1) induces transcription of INS [ExTRI, NTNU.Curated; PMID 16055439]
40. SRF (Serum response factor) induces transcription of INS [ExTRI, NTNU.Curated; PMID 21525490]
41. STAT3 (Signal transducer and activator of transcription 3) induces transcription of INS [ExTRI, NTNU.Curated; PMID 16306356]
42. Cleavage at Phe48 by CTSD [HPRD; PMID 11779865]
43. Cleavage at Arg55 by CPE [HPRD; PMID 10966857, 7477119]
44. Cleavage at Arg89 by CPE [HPRD; PMID 10966857, 7477119]
45. Binding partners, no direction known: CCN3 [HPRD, SPIKE; PMID 10084601, 16189514]; CREB3 [KEGG]; HLA-DQB1 [HINT, HPRD, SPIKE; PMID 11376336, 16189514]; INS [DIP, HINT, HPRD, IntAct, Lit-BM-17; PMID 17472440, 10489447, 10508408, 10723989, 11092919, 11092920, 11343787, 11468392, 11524020, 11742127, 11779231, 11866509, 12051853, 12196530, 12595704, 12876340, 1433291, 14596591, 14988398, 15147182, 15276842, 1549601, 15610006, 15610023, 15794638, 16510972, 16627943, 16728398, 16762918, 17339105, 17468747, 17884811, 18029081, 18040865, 18093308, 18491415, 18492668, 18767151, 18977386, 19321436, 19321446, 1961250, 19773552, 20133841, 20181952, 20208155, 20568733, 20738396, 21473587, 21880708, 22350952, 22363506, 22854022, 23106816, 23256685, 23281053, 23302862, 23343390, 23404086, 23416304, 23428413, 23447530, 23510797, 23692694, 24819248, 25092300, 25286859, 25305014, 25423173, 26707939, 26792393, 26921119, 27875310, 27905149, 28024260, 28348075, 28598606, 29086855, 29114035, 29222417, 29880646, 30356040, 31012517, 31727777, 32110371, 32270361, 32275863, 32483339, 32719315, 33135678, 33154160, 33277949, 33462295, 34089870, 35074483, 35177603, 35254323, 35289328, 35361965, 35511023, 36171189, 36181268, 36413010, 37039669, 37713485, 37880066, 7749917, 8025104, 8090735, 8312271, 8421693, 8590022, 8648633, 8688419, 8844841, 8951384, 9062110, 9235985, 9514738, 9636695, 9708987, 9813131, 12021212]; PLXNA1 [HPRD, SPIKE; PMID 10084601, 16189514]; STAT1 [KEGG]; SYTL4 [HPRD, SPIKE; PMID 10497219, 16189514]; TXNDC17 [HPRD, SPIKE; PMID 14607844, 16189514]

Intercellular roles and location: extracellular, intracellular, ligand, secreted
SIGNOR pathways: AMPK Signaling; Adipogenesis; GLP-1 and GIP receptor signaling in PDAC; Insulin Signaling; Leptin Signaling; Luminal Breast Cancer; MTOR Signaling
SignaLink pathways: Receptor tyrosine kinase